Chorismate biosynthesis in Campylobacter curvus (strain 525.92)

Class: Metabolic intermediate biosynthesis

Sub-pathway: chorismate from D-erythrose 4-phosphate and phosphoenolpyruvate
Step 2 of 7: 3-dehydroquinate synthase, gene aroB (Ccur92_09290), UniProt A7GYE1, EC 4.2.3.4
  7-phospho-2-dehydro-3-deoxy-D-arabino-heptonate = 3-dehydroquinate + phosphate [RHEA:21968]
  Cofactors: Co(2+), Zn(2+), NAD(+)
  Location: Cytoplasm
  Function: Catalyzes the conversion of 3-deoxy-D-arabino-heptulosonate 7-phosphate (DAHP) to dehydroquinate (DHQ).
  Evidence for the pathway: by sequence model
Step 6 of 7: 3-phosphoshikimate 1-carboxyvinyltransferase, gene aroA (Ccur92_05520), UniProt A7GXB4, EC 2.5.1.19
  3-phosphoshikimate + phosphoenolpyruvate => 5-O-(1-carboxyvinyl)-3-phosphoshikimate + phosphate [RHEA:21256]
  Location: Cytoplasm
  Function: Catalyzes the transfer of the enolpyruvyl moiety of phosphoenolpyruvate (PEP) to the 5-hydroxyl of shikimate-3-phosphate (S3P) to produce enolpyruvyl shikimate-3-phosphate and inorganic phosphate.
  Evidence for the pathway: by sequence model
Step 7 of 7: Chorismate synthase, gene aroC (Ccur92_19250), UniProt A7H187, EC 4.2.3.5
  5-O-(1-carboxyvinyl)-3-phosphoshikimate = chorismate + phosphate [RHEA:21020]
  Cofactors: FMNH2
  Function: Catalyzes the anti-1,4-elimination of the C-3 phosphate and the C-6 proR hydrogen from 5-enolpyruvylshikimate-3-phosphate (EPSP) to yield chorismate, which is the branch point compound that serves as the starting substrate for the three terminal pathways of aromatic amino acid biosynthesis. This reaction introduces a second double bond into the aromatic ring system.
  Evidence for the pathway: by sequence model
